A drug

## Properties
  Formula: C17H10Cl2N4O2
  Exact mass: 372.0181
  Mol weight: 373.19

## Efficacy
  Coccidiostat (for pigeons)

The drug described above: Clazuril (USAN/INN)
KEGG drug D03533

## Cross-references
  CAS: 101831-36-1
  PubChem: 47205846
  LigandBox: D03533
